RBM11 (Homo sapiens): relations recorded in Comparative Toxicogenomics Database
Pathway Commons computed the links between genes from records about chemicals. Many just mean that two genes share a chemical or a treatment in the cited papers.

RBM11 has its expression controlled by NOG [PMID 27188386].
RBM11 is affected by benzo[a]pyrene [PMID 27901495]; dorsomorphin [PMID 27188386]; entinostat [PMID 27188386]; p-chloromercuribenzoic acid [PMID 26272509, 27188386]; potassium chromate [PMID 22714537]; trichostatin A [PMID 24935251, 28542535]; valproic acid [PMID 23179753, 24935251, 27188386]; vorinostat [PMID 27188386].